EC 2.7.3.8: ammonia kinase (BRENDA)
Synonyms: kinase (phosphorylating), ammonia, kinase, ammonia (phosphorylating), phosphoramidate-adenosine diphosphate phosphotransferase, phosphoramidate-ADP-phosphotransferase

Protein in Saccharomyces cerevisiae: studied in [Dowler 1968]
Substrates and products in Saccharomyces cerevisiae: ADP + phosphoiodohistidine -> ATP + iodohistidine (L-isomer and DL-racemate of phosphoiodohistidine) [Dowler 1968]; ADP + phosphoramide -> ATP + NH3 [Dowler 1968]; CDP + phosphoramide -> CTP + NH3 [Dowler 1968]; dADP + phosphoramide -> dATP + NH3 [Dowler 1968]; dCDP + phosphoramide -> dCTP + NH3 [Dowler 1968]; GDP + phosphoramide -> GTP + NH3 [Dowler 1968]; IDP + phosphoramide -> ITP + NH3 [Dowler 1968]; TDP + phosphoramide -> TTP + NH3 [Dowler 1968]; UDP + phosphoramide -> UTP + NH3 [Dowler 1968]
Inhibitors (-) in Saccharomyces cerevisiae: Fe2+ (1.67 mM, 48% inhibition) [Dowler 1968]; Hg2+ (0.083 mM, 76% inhibition) [Dowler 1968]; iodoacetate (1.67 mM, 12% inhibition) [Dowler 1968]; Mg2+ (133 mM, complete inhibition, inhibits reaction with phosphormaide or phosphoiodohistidine) [Dowler 1968]; Mn2+ (1.67 mM, 49% inhibition) [Dowler 1968]; NEM (1.67 mM, 44% inhibition) [Dowler 1968]; oligomycin (0.267 mM, 42% inhibition) [Dowler 1968]; p-chloromercuribenzoate (0.83 mM, 95% inhibition) [Dowler 1968]; PO43- (1.67 mM, 26% inhibition) [Dowler 1968]; Sodium arsenate (1.67 mM, 65% inhibition) [Dowler 1968]; Sodium azide (0.267 mM, 42% inhibition) [Dowler 1968]
KM in Saccharomyces cerevisiae: 0.115 mM for ADP (pH 7.2) [Dowler 1968]; 0.139 mM for phosphoramide (pH 7.2) [Dowler 1968]
pH optimum in Saccharomyces cerevisiae: 6.9 (reaction with phosphoiodohistidine, double pH maximum with peaks at 6.0 and 7.8) [Dowler 1968]; 7-7.2 (reaction with phosphoramide) [Dowler 1968]; 7.8 (reaction with phosphoiodohistidine, double pH maximum with peaks at 6.0 and 7.8) [Dowler 1968]
pH range in Saccharomyces cerevisiae: 6-8 (pH 6.0: about 60% of maximal activity, pH 8.0: about 70% of maximal activity, reaction with phosphoramide) [Dowler 1968]; 6.5-8.5 (pH 6.5: about 50% of maximal activity, pH 8.5: about 40% of maximal activity, reaction with phosphoiodohistidine) [Dowler 1968]
Thermal stability in Saccharomyces cerevisiae: 35 °C (10 min, denaturation above) [Dowler 1968]
Purification in Saccharomyces cerevisiae: partial [Dowler 1968]

References:
[Dowler 1968] Dowler, M.J.; Nakada, H.I. Yeast phosphoramidate-adenosine diphosphate phosphotransferase (1968), J. Biol. Chem., 243, 1434-1440.